Durot2008_A.Baylyi_ADP1Metabolism (BioModels MODEL1949107276): Reactions with no subsystem (part 1 of 5)
Organism: Acinetobacter baylyi ADP1
722 reactions and 606 genes.

reaction | equation | compartment | EC | gene rule | PMID
GALACTARDEHYDRA-RXN: galactarate dehydratase | d-galactarate → 5-keto-4-deoxy-d-glucarate + h2o | cytoplasm | - | garD | -
4.2.1.41-RXN: 5-dehydro-4-deoxyglucarate dehydratase | 5-keto-4-deoxy-d-glucarate → 2,5-dioxopentanoate + co2 + h2o | cytoplasm | - | kdgD | -
2,5-DIOXOVALERATE-DEHYDROGENASE-RXN: 2,5-dioxovalerate dehydrogenase | nadp + 2,5-dioxopentanoate + h2o ⇌ 2-oxoglutarate + nadph | cytoplasm | - | ACIAD_RS00615 | -
SUCCORNTRANSAM-RXN: succinylornithine transaminase | 2-oxoglutarate + n2-succinylornithine ⇌ n2-succinylglutamic-semialdehyde + l-glutamate | cytoplasm | - | ACIAD_RS05905 | -
DIHYDROFOLATESYNTH-RXN: dihydrofolate synthase | 7,8-dihydropteroate + l-glutamate + atp → phosphate + 7,8-dihydrofolate + adp | cytoplasm | - | folC | -
DIHYDROFOLATEREDUCT-RXN: dihydrofolate reductase | nadp + thf ⇌ 7,8-dihydrofolate + nadph | cytoplasm | - | ACIAD_RS02330 | -
THYMIDYLATESYN-RXN: thymidylate synthase | dump + 5,10-methylene-thf ⇌ dtmp + 7,8-dihydrofolate | cytoplasm | - | thyA | -
THYMIDYLATE-5_APOST_-PHOSPHATASE-RXN: dtmp nucleotidase | dtmp + h2o → phosphate + thymidine | cytoplasm | - | ACIAD_RS00065 or surE | -
DTMPKI-RXN: dtmp kinase | dtmp + atp ⇌ adp + dtdp | cytoplasm | - | tmk | -
DTDPKIN-RXN: dtdp kinase | atp + dtdp ⇌ adp + ttp | cytoplasm | - | ndk | -
RXN0-5107: dttp pyrophosphorylase | h2o + ttp → dtmp + pyrophosphate | cytoplasm | - | mazG | -
DTDPGLUCOSEPP-RXN: glucose-1-phosphate thymidylyltransferase | glucose-1-phosphate + ttp ⇌ dtdp-d-glucose + pyrophosphate | cytoplasm | - | rfbA | -
DTDPGLUCDEHYDRAT-RXN: dtdp-glucose 4,6-dehydratase | dtdp-d-glucose → dtdp-4-dehydro-6-deoxy-d-glucose + h2o | cytoplasm | - | rfbB | -
DTDPDEHYDRHAMEPIM-RXN: dtdp-4-dehydrorhamnose 3,5-epimerase | dtdp-4-dehydro-6-deoxy-d-glucose ⇌ dtdp-4-dehydro-6-deoxy-l-mannose | cytoplasm | - | rfbC | -
DTDPDEHYRHAMREDUCT-RXN: dtdp-4-dehydrorhamnose reductase | nadph + dtdp-4-dehydro-6-deoxy-l-mannose ⇌ dtdp-rhamnose + nadp | cytoplasm | - | rfbD | -
UDP-POLYSACCH_LPS-ASSEMBLY-RXN: generic udp-polysaccharide of lps assembly | 1.66 gdp-mannose + 1.67 udp-d-glucose + 1.67 dtdp-rhamnose → UDP-POLYSACCH_LPS + 1.66 gdp + 0.67 udp + 1.67 dtdp | cytoplasm | - | - | -
POLYSACCH_FREESYN-RXN: generic free polysaccharides synthesis | UDP-POLYSACCH_LPS → udp + 0.8 POLYSACCH FREE W | cytoplasm | - | - | -
LPSSYN-RXN: generic lps assembly | UDP-POLYSACCH_LPS + kdo2-lipid a → 3.005 LPS_W + udp | cytoplasm | - | - | -
DNA-SYNTH-RXN: dna synthesis reaction | 0.298 datp + 0.202 dctp + 1.37 atp + 0.202 dgtp + 0.298 ttp → 1.37 phosphate + 0.3087 DNA_W + pyrophosphate + 1.37 adp | cytoplasm | - | - | -
GLUTAMINESYN-RXN: glutamate--ammonia ligase | nh4+ + l-glutamate + atp → phosphate + l-glutamine + adp | cytoplasm | - | glnA or glnT | -
NAD-SYNTH-GLN-RXN: nad(+) synthase (glutamine-hydrolysing) | l-glutamine + deamido-nad + h2o + atp ⇌ amp + l-glutamate + pyrophosphate + nad | cytoplasm | - | ACIAD_RS13020 | -
PSERTRANSAM-RXN: phosphoserine aminotransferase | 3-phospho-hydroxypyruvate + l-glutamate ⇌ 2-oxoglutarate + 3-phospho-serine | cytoplasm | - | serC | -
GLUTAMATESYN-RXN: glutamate synthase (nadph) | 2-oxoglutarate + l-glutamine + nadph → 2 l-glutamate + nadp | cytoplasm | - | gltB and ACIAD_RS15150 or ACIAD_RS11470 and ACIAD_RS11475 and ACIAD_RS11480 | -
GLUTCYSLIG-RXN: glutamate--cysteine ligase | l-cysteine + l-glutamate + atp → phosphate + l-gamma-glutamylcysteine + adp | cytoplasm | - | gshA | -
GLUTATHIONE-SYN-RXN: glutathione synthase | glycine + l-gamma-glutamylcysteine + atp → phosphate + reduced glutathione + adp | cytoplasm | - | gshB | -
GLUTATHIONE-PEROXIDASE-RXN: glutathione peroxidase | h2o2 + 2 reduced glutathione → oxidized glutathione + 2 h2o | cytoplasm | - | ACIAD_RS00895 or ACIAD_RS09565 | -
GLUTATHIONE-REDUCT-NADPH-RXN: glutathione reductase (nadph) | oxidized glutathione + h+ + nadph ⇌ nadp + 2 reduced glutathione | cytoplasm | - | - | -
GLYOXI-RXN: lactoylglutathione lyase | methylglyoxal + reduced glutathione ⇌ s-lactoyl-glutathione | cytoplasm | - | gloA | -
GLYOXII-RXN: hydroxyacylglutathione hydrolase | s-lactoyl-glutathione + h2o ⇌ d-lactate + reduced glutathione | cytoplasm | - | gloB | -
DLACTDEHYDROGFAD-RXN: d-lactate dehydrogenase, fad | d-lactate + fad → pyruvate + fadh2 | cytoplasm | - | dld | -
DALADEHYDROG-RXN: d-alanine dehydrogenase | fad + d-alanine + h2o ⇌ nh4+ + pyruvate + fadh2 | cytoplasm | - | ACIAD_RS09195 or ACIAD_RS04260 or ACIAD_RS00535 | -
PEPSYNTH-RXN: pyruvate,water dikinase | pyruvate + h2o + atp → phosphate + amp + phosphoenolpyruvate | cytoplasm | - | ppsA | -
KDO-8PSYNTH-RXN: 2-dehydro-3-deoxyphosphooctonate aldolase | phosphoenolpyruvate + d-arabinose 5-phosphate + h2o → phosphate + 3-deoxy-d-manno-octulosonate 8-p | cytoplasm | - | kdsA | -
KDO-8PPHOSPHAT-RXN: 3-deoxy-manno-octulosonate-8-phosphatase | 3-deoxy-d-manno-octulosonate 8-p + h2o → phosphate + 3-deoxy-d-manno-octulosonate | cytoplasm | - | ACIAD_RS06845 | -
CPM-KDOSYNTH-RXN: 3-deoxy-manno-octulosonate cytidylyltransferase | ctp + 3-deoxy-d-manno-octulosonate → pyrophosphate + cmp-3-deoxy-d-manno-octulosonate | cytoplasm | - | kdsB | -
KDOTRANS2-RXN: 3-deoxy-d-manno-octulosonic acid transferase | cmp-3-deoxy-d-manno-octulosonate + (kdo)-lipid iv(a) → cmp + kdo2-lipid iva | cytoplasm | - | ACIAD_RS15740 | -
ACYLACYLTRAN-RXN: acyl acyltransferase | kdo2-lipid iva + 2 ACYL-ACP_LPS → 2 acyl carrier protein + kdo2-lipid a | cytoplasm | - | ACIAD_RS12000 or lpxL | -
MALONYL-COA-ACP-TRANSACYL-RXN: malonyl-coa-acp transacylase | malonyl-coa + acyl carrier protein ⇌ CoA + malonyl-acp | cytoplasm | - | fabD and acpP | -
C8:0-3OXOACP-SYNTHASE-RXN: 3oxoacyl-acp synthase (c8:0) | hexanoyl-acp + malonyl-acp → 3-oxooctanoyl-acp + acyl carrier protein + co2 | cytoplasm | - | ACIAD_RS02645 or ACIAD_RS04060 or ACIAD_RS02660 or ACIAD_RS09640 | -
UDPNACETYLGLUCOSAMACYLTRANS-RXN: acyl-[acyl-carrier-protein]--udp-n-acetylglucosamine o-acyltransferase | 3-OHACYL-ACP_LPS + udp-n-acetyl-d-glucosamine ⇌ udp-3-o-(3-hydroxymyristoyl)-n-acetylglucosamine + acyl carrier protein | cytoplasm | - | lpxA | -
UDPHYDROXYMYRGLUCOSAMNACETYLTRANS-RXN: udp-3-o-[3-hydroxylauroyl] glucosamine n-acyltransferase | 3-OHACYL-ACP_LPS + udp-3-o-(3-hydroxymyristoyl)glucosamine ⇌ acyl carrier protein + udp-2,3-bis(3-hydroxymyristoyl)glucosamine | cytoplasm | - | lpxD | -
LIPIDADISACCHARIDESYNTH-RXN: lipid-a-disaccharide synthase | 2,3-bis(3-hydroxymyristoyl)-beta-d-glucosaminyl 1-phosphate + udp-2,3-bis(3-hydroxymyristoyl)glucosamine → lipid a disaccharide + udp | cytoplasm | - | lpxB | -
TETRAACYLDISACC4KIN-RXN: tetraacyldisaccharide 4'-kinase | lipid a disaccharide + atp → adp + lipid iv(a) | cytoplasm | - | lpxK | -
KDOTRANS-RXN: 3-deoxy-d-manno-2-octulosonate transferase | cmp-3-deoxy-d-manno-octulosonate + lipid iv(a) → cmp + (kdo)-lipid iv(a) | cytoplasm | - | ACIAD_RS15740 | -
LIPIDXSYNTHESIS-RXN: udp-2,3-diacylglucosamine hydrolase | h2o + udp-2,3-bis(3-hydroxymyristoyl)glucosamine → 2,3-bis(3-hydroxymyristoyl)-beta-d-glucosaminyl 1-phosphate + ump | cytoplasm | - | ACIAD_RS08850 | -
5_APOST_-NUCLEOTID-RXN: ump nucleotidase | ump + h2o → phosphate + uridine | cytoplasm | - | ACIAD_RS00065 or surE | -
URIDINE-NUCLEOSIDASE-RXN: uridine nucleosidase | h2o + uridine → ribose + uracil | cytoplasm | - | ACIAD_RS10910 | -
RIBOKIN-RXN: ribokinase | ribose + atp → ribose-5-phosphate + adp | cytoplasm | - | rbsK | -
1TRANSKETO-RXN: transketolase (ribose-5p) | xylulose-5-phosphate + ribose-5-phosphate ⇌ sedoheptulose-7-phosphate + glyceraldehyde-3-phosphate | cytoplasm | - | tkt | -
TRANSALDOL-RXN: transaldolase | sedoheptulose-7-phosphate + glyceraldehyde-3-phosphate ⇌ erythrose-4-phosphate + fructose-6-phosphate | cytoplasm | - | tal | -
2TRANSKETO-RXN: transketolase (erythrose-4p) | erythrose-4-phosphate + xylulose-5-phosphate ⇌ glyceraldehyde-3-phosphate + fructose-6-phosphate | cytoplasm | - | tkt | -
MANNPISOM-RXN: mannose-6-phosphate isomerase | mannose-6-phosphate ⇌ fructose-6-phosphate | cytoplasm | - | ACIAD_RS00400 | -
PGLUCISOM-RXN: glucose-6-phosphate isomerase | glucose-6-phosphate ⇌ fructose-6-phosphate | cytoplasm | - | pgi | -
L-GLN-FRUCT-6-P-AMINOTRANS-RXN: glucosamine--fructose-6-phosphate aminotransferase (isomerizing) | l-glutamine + fructose-6-phosphate → d-glucosamine-6-phosphate + l-glutamate | cytoplasm | - | glmS | -
PHOSGLUCOSAMINEMUT-RXN: phosphoglucosamine mutase | d-glucosamine-6-phosphate ⇌ glucosamine-1p | cytoplasm | - | glmM | -
GLUCOSAMINE1PACETYL-RXN: glucosamine-1-phosphate N-acetyltransferase | glucosamine-1p + acetyl-coa → CoA + n-acetyl-glucosamine-1-phosphate | cytoplasm | - | glmU | -
NAG1P-URIDYLTRANS-RXN: udp-n-acetylglucosamine pyrophosphorylase | utp + n-acetyl-glucosamine-1-phosphate → udp-n-acetyl-d-glucosamine + pyrophosphate | cytoplasm | - | glmU | -
UDPNACETYLGLUCOSAMENOLPYRTRANS-RXN: udp-n-acetylglucosamine 1-carboxyvinyltransferase | udp-n-acetyl-d-glucosamine + phosphoenolpyruvate → phosphate + udp-n-acetyl-3-(1-carboxyvinyl)-d-glucosamine | cytoplasm | - | murA | -
UDPNACETYLMURAMATEDEHYDROG-RXN: udp-n-acetylmuramate dehydrogenase | udp-n-acetyl-3-(1-carboxyvinyl)-d-glucosamine + nadph ⇌ udp-n-acetylmuramate + nadp | cytoplasm | - | murB | -
UDP-NACMUR-ALA-LIG-RXN: udp-n-acetylmuramate--alanine ligase | udp-n-acetylmuramate + l-alanine + atp → phosphate + adp + udp-n-acetylmuramoyl-l-alanine | cytoplasm | - | murC | -
UDP-NACMURALA-GLU-LIG-RXN: udp-n-acetylmuramoylalanine--d-glutamate ligase | d-glutamate + atp + udp-n-acetylmuramoyl-l-alanine → phosphate + udp-n-acetylmuramoyl-l-alanyl-d-glutamate + adp | cytoplasm | - | murD | -
UDP-NACMURALGLDAPLIG-RXN: udp-n-acetylmuramoylalanyl-d-glutamate--2,6-diaminopimelate ligase | meso-diaminopimelate + udp-n-acetylmuramoyl-l-alanyl-d-glutamate + atp → phosphate + udp-n-acetylmuramoyl-l-alanyl-d-glutamyl-meso-2,6-diaminoheptanedioate + adp | cytoplasm | - | ACIAD_RS15220 | -
UDP-NACMURALGLDAPAALIG-RXN: udp-n-acetylmuramoylalanyl-d-glutamyl-2,6-diaminopimelate--d-alanyl- d-alanine ligase | d-alanyl-d-alanine + udp-n-acetylmuramoyl-l-alanyl-d-glutamyl-meso-2,6-diaminoheptanedioate + atp → phosphate + udp-n-acetylmuramoyl-l-alanyl-d-glutamyl-meso-2,6-diaminoheptanedioate- d-alanyl-d-alanine + adp | cytoplasm | - | ACIAD_RS15215 | -
PHOSNACMURPENTATRANS-RXN: phospho-n-acetylmuramoyl-pentapeptide transferase | undecaprenyl phosphate + udp-n-acetylmuramoyl-l-alanyl-d-glutamyl-meso-2,6-diaminoheptanedioate- d-alanyl-d-alanine → ump + n-acetylmuramoyl-l-alanyl-d-glutamyl-meso-2,6-diaminoheptane- d-alanyl-d-alanine-diphosphoundecaprenol | cytoplasm | - | mraY | -
NACGLCTRANS-RXN: udp-n-acetylglucosamine:n-acetylmuramyl-(pentapeptide) pyrophosphoryl-undecaprenol n-acetylglucosamine transferase | udp-n-acetyl-d-glucosamine + n-acetylmuramoyl-l-alanyl-d-glutamyl-meso-2,6-diaminoheptane- d-alanyl-d-alanine-diphosphoundecaprenol → udp + undecaprenyl-pyrophosphoryl-murnac-(pentapeptide)-n-acetylglucosamine | cytoplasm | - | murG | -
UMPKI-RXN: ump kinase | ump + atp ⇌ udp + adp | cytoplasm | - | pyrH | -
GLUTKIN-RXN: glutamate 5-kinase | l-glutamate + atp → l-glutamate-5-phosphate + adp | cytoplasm | - | proB | -
GLUTSEMIALDEHYDROG-RXN: glutamate-5-semialdehyde dehydrogenase | l-glutamate-5-phosphate + nadph → phosphate + nadp + L-GLUTAMATE_GAMMA-SEMIALDEHYDE | cytoplasm | - | ACIAD_RS02490 | -
SPONTPRO-RXN: l-glutamate 5-semialdehyde dehydratase | L-GLUTAMATE_GAMMA-SEMIALDEHYDE → L-DELTA(1)-PYRROLINE_5-CARBOXYLATE + h2o | cytoplasm | - | SPONT | -
PYRROLINECARBREDUCT-RXN: pyrroline-5-carboxylate reductase | L-DELTA(1)-PYRROLINE_5-CARBOXYLATE + nadph → l-proline + nadp | cytoplasm | - | proC | -
PROLDEHYDROG-RXN: proline dehydrogenase | fad + l-proline → L-DELTA(1)-PYRROLINE_5-CARBOXYLATE + fadh2 | cytoplasm | - | putA | -
PYRROLINECARBDEHYDROG-RXN: 1-pyrroline-5-carboxylate dehydrogenase | L-DELTA(1)-PYRROLINE_5-CARBOXYLATE + nad + 2 h2o → l-glutamate + nadh | cytoplasm | - | putA | -
PHEAMINOTRANS-RXN: phenylalanine aminotransferase | l-glutamate + phenylpyruvate ⇌ 2-oxoglutarate + l-phenylalanine | cytoplasm | - | ACIAD_RS11695 or ACIAD_RS02725 or ACIAD_RS00525 or hisC | -
RXN0-299: taurine dioxygenase | 2-oxoglutarate + o2 + taurine → so3-2 + succinate + aminoacetaldehyde + co2 | cytoplasm | - | ACIAD_RS07305 or ACIAD_RS07345 | -
ALDHDEHYDROG-RXN: aminoacetaldehyde dehydrogenase | aminoacetaldehyde + nad + h2o ⇌ glycine + nadh | cytoplasm | - | exaC or tgnC | -
GLYOHMETRANS-RXN: glycine hydroxymethyltransferase | glycine + 5,10-methylene-thf + h2o ⇌ l-serine + thf | cytoplasm | - | glyA | -
CPD-1301-ACTIVATION-RXN: 5-methyltetrahydropteroyltri-l-glutamate synthesis | nadh + tetrahydropteroyltri-l-glutamate + l-serine ⇌ glycine + 5-methyltetrahydropteroyltri-l-glutamate + nad + h2o | cytoplasm | - | glyA and metF | -
HOMOCYSMET-RXN: 5-methyltetrahydropteroyltriglutamate--homocysteine s-methyltransferase | 5-methyltetrahydropteroyltri-l-glutamate + homocysteine → l-methionine + tetrahydropteroyltri-l-glutamate | cytoplasm | - | ACIAD_RS15930 | -
METHIONINE--TRNA-LIGASE-RXN: methionine--trna ligase | l-methionine + methionine trna + atp → amp + charged methionine trna + pyrophosphate | cytoplasm | - | metG | -
PROTEINSYN-RXN: protein synthesis reaction | 0.01 charged tryptophan trna + 0.05 charged isoleucine trna + 0.05 charged lysine trna + 0.01 charged histidine trna + 0.02 charged methionine trna + 0.04 charged glutamine trna + 0.04 charged proline trna + 0.08 charged valine trna + 0.02 charged phenylalanine trna + 0.02 charged tyrosine trna + 0.04 charged aspartate trna + 0.03 charged arginine trna + 0.04 charged serine trna + 0.13 charged alanine trna + 0.05 charged threonine trna + 0.2 charged glycine trna + 4.2 atp + 0.04 charged asparagine trna + 0.02 charged cysteine trna + 0.04 charged glutamate trna + 0.07 charged leucine trna → 4.2 phosphate + 0.2 glycine trna + 0.04 glutamate trna + 0.04 asparagine trna + 0.02 cysteine trna + 0.07 leucine-trna + 0.01 tryptophan trna + 0.05 isoleucine trna + 0.05 lysine trna + 0.01 histidine trna + 0.04 glutamine trna + 0.04 proline trna + 0.08 valine trna + 0.02 methionine trna + 0.02 phenylalanine trna + 0.02 tyrosine trna + 0.04 aspartate trna + 0.0988 PROTEIN_W + 0.03 arginine trna + 0.04 serine trna + 4.2 adp + 0.13 alanine trna + 0.05 threonine trna | cytoplasm | - | - | -
ALANINE--TRNA-LIGASE-RXN: alanine--trna ligase | l-alanine + atp + alanine trna → amp + pyrophosphate + charged alanine trna | cytoplasm | - | alaS | -
ARGININE--TRNA-LIGASE-RXN: arginine--trna ligase | l-arginine + arginine trna + atp → amp + pyrophosphate + charged arginine trna | cytoplasm | - | argS | -
ASPARTATE--TRNAASN-LIGASE-RXN: aspartate--trna(asn) ligase | asparagine trna + l-aspartate + atp → l-aspartyl-trna(asn) + amp + pyrophosphate | cytoplasm | - | aspS | -
6.3.5.6-RXN: asparaginyl-trna synthetase (glutamine-hydrolyzing) | l-aspartyl-trna(asn) + l-glutamine + atp → phosphate + l-glutamate + adp + charged asparagine trna | cytoplasm | - | gatB and gatA and gatC | -
PSERTRANSAMPYR-RXN: phosphohydroxythreonine transaminase | l-glutamate + 3-hydroxy-4-phospho-hydroxy-alpha-ketobutyrate ⇌ 2-oxoglutarate + phospho-hydroxy-threonine | cytoplasm | - | serC | -
ACETYLORNTRANSAM-RXN: acetylornithine aminotransferase | l-glutamate + N-ACETYLGLUTAMATE_SEMIALDEHYDE ⇌ 2-oxoglutarate + n-alpha-acetylornithine | cytoplasm | - | ACIAD_RS05665 or ACIAD_RS05905 | -
BRANCHED-CHAINAMINOTRANSFERVAL-RXN: valine aminotransferase | l-glutamate + 2-keto-isovalerate ⇌ 2-oxoglutarate + l-valine | cytoplasm | - | ACIAD_RS02725 | -
TYRAMINOTRANS-RXN: tyrosine aminotransferase | l-glutamate + p-hydroxyphenylpyruvate ⇌ 2-oxoglutarate + l-tyrosine | cytoplasm | - | ACIAD_RS02725 or ACIAD_RS11695 or ACIAD_RS00525 | -
SUCCINYLDIAMINOPIMTRANS-RXN: succinyldiaminopimelate aminotransferase | 2-oxoglutarate + n-succinyl-ll-2,6-diaminopimelate ⇌ l-glutamate + n-succinyl-2-amino-6-ketopimelate | cytoplasm | - | ACIAD_RS05665 or ACIAD_RS05905 | -
ANTHRANSYN-RXN: anthranilate synthase | l-glutamine + chorismate ⇌ l-glutamate + pyruvate + 2-aminobenzoate | cytoplasm | - | trpE and ACIAD_RS11245 | -
PRTRANS-RXN: anthranilate phosphoribosyltransferase | prpp + 2-aminobenzoate ⇌ n-(5'-phosphoribosyl)-anthranilate + pyrophosphate | cytoplasm | - | trpD | -
PRAISOM-RXN: phosphoribosylanthranilate isomerase | n-(5'-phosphoribosyl)-anthranilate → 1-(o-carboxyphenylamino)-1'-deoxyribulose-5'-phosphate | cytoplasm | - | ACIAD_RS02900 | -
IGPSYN-RXN: indole-3-glycerol-phosphate synthase | 1-(o-carboxyphenylamino)-1'-deoxyribulose-5'-phosphate → indole-3-glycerol-phosphate + co2 + h2o | cytoplasm | - | trpC | -
TRYPSYN-RXN: tryptophan synthase | indole-3-glycerol-phosphate + l-serine → l-tryptophan + glyceraldehyde-3-phosphate + h2o | cytoplasm | - | trpA and trpB | -
KDPGALDOL-RXN: 2-dehydro-3-deoxyphosphogluconate aldolase | 2-keto-3-deoxy-6-phospho-gluconate ⇌ pyruvate + glyceraldehyde-3-phosphate | cytoplasm | - | eda | -
F16ALDOLASE-RXN: fructose-bisphosphate aldolase | glyceraldehyde-3-phosphate + dihydroxy-acetone-phosphate ⇌ fructose-1,6-bisphosphate | cytoplasm | - | fba | -
F16BDEPHOS-RXN: fructose-bisphosphatase | fructose-1,6-bisphosphate + h2o → phosphate + fructose-6-phosphate | cytoplasm | - | ACIAD_RS11935 | -
DXS-RXN: 1-deoxy-d-xylulose 5-phosphate synthase | pyruvate + glyceraldehyde-3-phosphate → 1-deoxy-d-xylulose 5-phosphate + co2 | cytoplasm | - | dxs | -
PDXJ-RXN: pyridoxine 5'-phosphate synthase | 1-deoxy-d-xylulose 5-phosphate + 1-amino-propan-2-one-3-phosphate ⇌ phosphate + pyridoxine-5'-phosphate + 2 h2o | cytoplasm | - | pdxJ | -
PNPOXI-RXN: pyridoxine 5'-phosphate oxidase | o2 + pyridoxine-5'-phosphate ⇌ PYRIDOXAL_PHOSPHATE + h2o2 | cytoplasm | - | pdxH | -
COFACTORSYN-RXN: cofactor assembly | 0.07 fad + 0.07 fmn + 0.08 undecaprenyl diphosphate + 0.08 protoheme + 0.08 s-adenosyl-l-methionine + 0.08 thiamine-pyrophosphate + 0.08 PYRIDOXAL_PHOSPHATE + 0.07 nadp + 0.08 ubiquinone(40) + 0.08 siroheme + 0.07 nad + 0.08 CoA + 0.08 thf → 0.61 COFACTOR_W | cytoplasm | - | - | -
THIAZOLSYN2-RXN: thiazole phosphate synthesis | 1-deoxy-d-xylulose 5-phosphate + l-tyrosine + l-cysteine + atp ⇌ amp + l-alanine + 4-hydroxybenzyl alcohol + 4-methyl-5-(beta-hydroxyethyl)thiazole phosphate + pyrophosphate + co2 + h2o | cytoplasm | - | ACIAD_RS06005 and thiS and ACIAD_RS11020 and ACIAD_RS06480 | -
RXNIM-6212: 4-hydroxy-benzyl-alcohol dehydrogenase | 4-hydroxybenzyl alcohol + nad ⇌ 4-hydroxybenzaldehyde + nadh | cytoplasm | - | areB or ACIAD_RS07235 | -
HYDROXYBENZALDEHYDE-OXIDATION-NAD-RXN: hydroxybenzaldehyde dehydrogenase | 4-hydroxybenzaldehyde + nad + h2o ⇌ nadh + p-hydroxybenzoate | cytoplasm | - | areC or ACIAD_RS07955 | -
4OHBENZOATE-OCTAPRENYLTRANSFER-RXN: hydroxybenzoate octaprenyltransferase | octaprenyl diphosphate + p-hydroxybenzoate ⇌ 3-octaprenyl-4-hydroxybenzoate + pyrophosphate | cytoplasm | - | ubiA | -
3-OCTAPRENYL-4-OHBENZOATE-DECARBOX-RXN: octaprenyl-hydroxybenzoate decarboxylase | 3-octaprenyl-4-hydroxybenzoate → co2 + 2-octaprenylphenol | cytoplasm | - | - | -
2-OCTAPRENYLPHENOL-HYDROX-RXN: 2-octaprenylphenol hydroxylase | o2 + 2 2-octaprenylphenol → 2 2-octaprenyl-6-hydroxyphenol | cytoplasm | - | ACIAD_RS01785 | -
2-OCTAPRENYL-6-OHPHENOL-METHY-RXN: 2-octaprenyl-6-hydroxyphenol methylase | 2-octaprenyl-6-hydroxyphenol + s-adenosyl-l-methionine → 2-octaprenyl-6-methoxyphenol + s-adenosyl-homocysteine | cytoplasm | - | ubiG | -
2-OCTAPRENYL-6-METHOXYPHENOL-HYDROX-RXN: 2-octaprenyl-6-methoxyphenol hydroxylase | o2 + 2-octaprenyl-6-methoxyphenol → 2-octaprenyl-6-methoxy-1,4-benzoquinone + h2o | cytoplasm | - | ubiH | -
2-OCTAPRENYL-METHOXY-BENZOQ-METH-RXN: 2-octaprenyl-6-methoxy-benzoquinol methylase | 2-octaprenyl-6-methoxy-1,4-benzoquinone + s-adenosyl-l-methionine → 2-octaprenyl-3-methyl-6-methoxy-1,4-benzoquinone + s-adenosyl-homocysteine | cytoplasm | - | ubiE | -
ADENOSYLHOMOCYSTEINASE-RXN: adenosylhomocysteinase | s-adenosyl-homocysteine + h2o → adenosine + homocysteine | cytoplasm | - | ahcY | -
ADENODEAMIN-RXN: adenosine deaminase | adenosine + h2o → nh4+ + inosine | cytoplasm | - | ACIAD_RS05730 | -
INOSINE-NUCLEOSIDASE-RXN: inosine nucleosidase | inosine + h2o → ribose + hypoxanthine | cytoplasm | - | ACIAD_RS10910 | -
RXN0-902: hypoxanthine dehydrogenase | hypoxanthine + nad + h2o ⇌ xanthine + nadh | cytoplasm | - | xdhC and xdhB and xdhA | -
XANPRIBOSYLTRAN-RXN: xanthine-guanine phosphoribosyltransferase | xanthine + prpp → pyrophosphate + xanthosine-5-phosphate | cytoplasm | - | ACIAD_RS14330 | -
IMP-DEHYDROG-RXN: imp dehydrogenase | nad + imp + h2o ⇌ nadh + xanthosine-5-phosphate | cytoplasm | - | guaB | -
XMPXAN-RXN: xmp nucleotidase | h2o + xanthosine-5-phosphate → phosphate + xanthosine | cytoplasm | - | ACIAD_RS00065 or surE | -
RXN0-363: xanthosine hydrolase | xanthosine + h2o → ribose + xanthine | cytoplasm | - | ACIAD_RS10910 | -
RXN0-901: xanthine dehydrogenase | xanthine + nad + h2o ⇌ urate + nadh | cytoplasm | - | xdhC and xdhB and xdhA | -
GMP-SYN-GLUT-RXN: gmp synthase (glutamine-hydrolysing) | l-glutamine + h2o + atp + xanthosine-5-phosphate ⇌ amp + l-glutamate + pyrophosphate + gmp | cytoplasm | - | guaA | -
GLUTAMATE-N-ACETYLTRANSFERASE-RXN: glutamate n-acetyltransferase | l-glutamate + n-alpha-acetylornithine → n-acetyl-l-glutamate + l-ornithine | cytoplasm | - | argJ | -
N-ACETYLTRANSFER-RXN: amino-acid n-acetyltransferase | l-glutamate + acetyl-coa ⇌ n-acetyl-l-glutamate + CoA | cytoplasm | - | argJ or argA | -
ACETYLGLUTKIN-RXN: acetylglutamate kinase | n-acetyl-l-glutamate + atp ⇌ n-acetylglutamyl-phosphate + adp | cytoplasm | - | argB | -
N-ACETYLGLUTPREDUCT-RXN: n-acetyl-gamma-glutamyl-phosphate reductase | n-acetylglutamyl-phosphate + nadph ⇌ phosphate + N-ACETYLGLUTAMATE_SEMIALDEHYDE + nadp | cytoplasm | - | argC | -
ORNDECARBOX-RXN: ornithine decarboxylase | l-ornithine → putrescine + co2 | cytoplasm | - | ACIAD_RS12535 | -
ORNCARBAMTRANSFER-RXN: ornithine carbamoyltransferase | carbamoyl-phosphate + l-ornithine ⇌ phosphate + citrulline | cytoplasm | - | argF | -
ARGSUCCINSYN-RXN: argininosuccinate synthase | citrulline + l-aspartate + atp ⇌ amp + pyrophosphate + l-arginino-succinate | cytoplasm | - | argG | -
ARGSUCCINLYA-RXN: argininosuccinate lyase | l-arginino-succinate ⇌ fumarate + l-arginine | cytoplasm | - | argH | -
ARGININE-N-SUCCINYLTRANSFERASE-RXN: arginine n-succinyltransferase | l-arginine + succinyl-coa ⇌ n2-succinyl-l-arginine + CoA | cytoplasm | - | astA | -
SUCCARGDIHYDRO-RXN: succinylarginine dihydrolase | n2-succinyl-l-arginine + 2 h2o → 2 nh4+ + co2 + n2-succinylornithine | cytoplasm | - | astB | -
SUCC-FUM-OXRED-RXN: succinate dehydrogenase | ubiquinone(40) + succinate ⇌ fumarate + ubiquinol(40) | cytoplasm | - | sdhC and sdhD and sdhA and ACIAD_RS12990 | -
AMPSYN-RXN: adenylosuccinate lyase | adenylo-succinate ⇌ fumarate + amp | cytoplasm | - | purB | -
FUMARYLACETOACETASE-RXN: fumarylacetoacetase | h2o + 4-fumaryl-acetoacetate ⇌ fumarate + acetoacetate | cytoplasm | - | ACIAD_RS08345 | -
ACETOACETYL-COA-TRANSFER-RXN: acetoacetyl-coa transferase | acetoacetate + acetyl-coa ⇌ acetoacetyl-coa + acetate | cytoplasm | - | ACIAD_RS11410 and ACIAD_RS11415 | -
ACETYL-COA-ACETYLTRANSFER-RXN: acetyl-coa c-acetyltransferase | acetoacetyl-coa + CoA ⇌ 2 acetyl-coa | cytoplasm | - | ACIAD_RS11425 or ACIAD_RS03195 | -
C18:1(C9)-3OXOCOA-THIOLASE-RXN: 3oxoacyl-coa thiolase (c18:1(c9)) | cis-3-oxooctadec-9-enoyl-coa + CoA ⇌ cis-hexadec-7-enoyl-coa + acetyl-coa | cytoplasm | - | fadA or pcaF or pcaF or ACIAD_RS09100 or ACIAD_RS07780 or ACIAD_RS13495 or ACIAD_RS07195 | -
RXNIM-6094: 3,4-dihydroxyphenyl-beta-hydroxypropionyl-coa lyase | 3,4-dihydroxyphenyl-beta-hydroxypropionyl-coa ⇌ protocatechualdehyde + acetyl-coa | cytoplasm | - | ACIAD_RS07960 | -
C14:0-3OXOCOA-THIOLASE-RXN: 3oxoacyl-coa thiolase (c14:0) | 3-oxotetradecanoyl-coa + CoA ⇌ dodecanoyl-coa + acetyl-coa | cytoplasm | - | fadA or pcaF or pcaF or ACIAD_RS09100 or ACIAD_RS07780 or ACIAD_RS13495 or ACIAD_RS07195 | -
C8:0-CARBOXY3OXOCOA-THIOLASE-RXN: dicarboxylate 3oxoacyl-coa thiolase (c8:0) | 7-carboxy-3-oxoheptanoyl-coa + CoA ⇌ 5-carboxypentanoyl-coa + acetyl-coa | cytoplasm | - | ACIAD_RS07780 | -